# MTPAP
Organism: Homo sapiens
Identifier: Q9NVV4
Protein name: Poly(A) RNA polymerase, mitochondrial

Regulation collected from pathway and interaction resources:
Binding partners, no direction known: CALCOCO2 [HINT, InnateDB, IntAct; PMID 21903422, 30309841, 33961781]; MTPAP [HINT, IntAct; PMID 21292163]

Intercellular roles and location: intracellular, transmembrane